Relations of Homo sapiens ATP5MC1P5 in Comparative Toxicogenomics Database, through Pathway Commons
Gene-to-gene relations here were derived automatically, often by joining two papers through a shared chemical. They need not mean that one gene acts on the other.

ATP5MC1P5 has its expression controlled by INS [PMID 28628672].
ATP5MC1P5 is affected by 3-isobutyl-1-methyl-7H-xanthine [PMID 28628672]; 4,4'-sulfonyldiphenol [PMID 28628672]; dexamethasone [PMID 28628672]; indometacin [PMID 28628672].